Pathway figure: Metabolic reprogramming in cancer cells under hypoxia
Paper: Oxygen availability and metabolic reprogramming in cancer. Hong Xie, et al. J Biol Chem. 2017 Oct 13;292(41):16825-16832. PMC5641881, F1
Candidate Homo sapiens genes, from OCR of the figure and alias matching: PGM1, GYS1, FBP1, ACSS2, FASN, LDHA, IDH1, PDK1, IDH2, GLS, SLC1A5, L2HGDH

Caption: Metabolic reprogramming in cancer cells under hypoxia. A, low O2 levels promote glucose uptake, glycolysis, lactate secretion, glutamine import, and glutaminolysis. Glucose can be stored as glycogen macromolecules, which are essential to maintain ATP levels and redox balance in hypoxic conditions. In addition, glycolytic enzymes FBP1 and PKM2 regulate HIFα activity through direct physical interaction. Moreover, cells exhibit increased rates of reductive carboxylation upon O2 deficiency. For lipid metabolism, hypoxic cells generate citrate from glutamine, and acetyl-CoA from acetate to compensate for decreased supply of these molecules from the TCA cycle. SCD1 activity is affected directly by changes in O2 availability. However, hypoxia results in increased lipid uptake, which counteracts the effects of SCD1 inhibition. The following genes are regulated by HIF: GLUTs (including GLUT1 and GLUT3), HK, PGM1, GYS1, PFK1, FBP1, PKM2, LDHA, PDK1, PDH, and MCT4. Also ACSS2, ACC, FASN, SCD1, IDH, and αKGDH protein expression/activity is directly or indirectly regulated by low O2 levels. One-headed arrows indicate single-direction reactions, and two-headed arrows represent those that are reversible. In addition, arrows with slashes indicate multistep reactions. B, enzymatic and cofactor requirements for l-2HG metabolism. The following abbreviations and names are used in figure: GLUT, glucose transporter; HK, hexokinase; PPP, pentose phosphate pathway; PGM1, phosphoglucomutase 1; GYS1, glycogen synthase 1; GP, glycogen phosphorylase; G6P, glucose 6-phosphate; G1P, glucose 1-phosphate; F6P, fructose 6-phosphate; F1,6BP, fructose-1,6-bisphosphatase; FBP1, fructose-1,6-bisphosphatase 1; G3P, glyceraldehyde 3-phosphate; PEP, phosphoenolpyruvate; PKM2, pyruvate kinase M2; LDHA, lactate dehydrogenase A; MCT4, monocarboxylate transporter 4; PDH, pyruvate dehydrogenase; PDK1, pyruvate dehydrogenase kinase 1; OAA, oxaloacetate; IDH, isocitrate dehydrogenase; αKG, α-ketoglutarate; αKGDH, α-ketoglutarate dehydrogenase; Glu, glutamate; GLS, glutaminase; SLC1A5, solute carrier family 1 (neutral amino acid transporter), member 5; ACSS2, acyl-CoA synthetase short-chain family member 2; ACC, acetyl-CoA carboxylase; FASN, fatty-acid synthase; SCD1, stearoyl-CoA desaturase 1; MDH, malate dehydrogenase; L2HGDH, l-2-hydroxyglutarate dehydrogenase.
